Relations of Homo sapiens SLC7A7 in Comparative Toxicogenomics Database, through Pathway Commons
Gene-to-gene relations here were derived automatically, often by joining two papers through a shared chemical. They need not mean that one gene acts on the other.

SLC7A7 catalyses a step that precedes the step catalysed by AGT [PMID 11544277, 17666345]; IFNG [PMID 11544277, 28242320, 34352350]; INS [PMID 11544277, 20960276, 26364587]; MPO [PMID 11544277, 34085520]; NOS3 [PMID 11544277, 20562903]; TNF [PMID 11544277, 32613688].
SLC7A7 changes the state of BID [PMID 11544277, 15126337]; CASP3 [PMID 10222263, 11544277, 15126337]; CASP7 [PMID 10222263, 11544277]; CCL5 [PMID 11544277, 13678430]; CXCL10 [PMID 11544277, 13678430]; CYCS [PMID 10222263, 10356289, 10358093, 11544277]; GUCY1A1 [PMID 11544277]; GUCY1B1 [PMID 11544277]; HPRT1 [PMID 11544277, 22303861, 28454271]; IDO1 [PMID 11544277, 16834326]; IFNG [PMID 11544277, 13678430]; IL10 [PMID 11544277, 13678430]; IL5 [PMID 11544277, 13678430]; MT1A [PMID 10548558, 11544277]; PARP1 [PMID 10811113, 11544277, 15126337, 16024610]; PTK2 [PMID 9388267, 9706149, 9755104, 10811113, 10828028, 11544277 and 5 more]; TK1 [PMID 11544277, 22303861, 28454271]; TNF [PMID 11544277, 13678430].
SLC7A7 controls consumption of ethanol [PMID 11544277].
SLC7A7 controls production of nitric oxide [PMID 11544277].
SLC7A7 has its expression controlled by IFNA1 [PMID 20370541]; IFNA13 [PMID 20370541]; NOG [PMID 27188386]; PPARA [PMID 19710929].
SLC7A7 is affected by 2,3,7,8-tetrachlorodibenzodioxine [PMID 21570461, 22574217]; 4-nonylphenol [PMID 23626723]; 4-tert-octylphenol [PMID 23626723]; Arsenic [PMID 28242323]; CGP 52608 [PMID 28238834]; N(alpha)-methyl-L-tryptophan [PMID 31054353]; acrylamide [PMID 32763439]; aflatoxin B1 [PMID 22100608]; all-trans-retinoic acid [PMID 33167477]; benzo[a]pyrene [PMID 22178795, 27901495]; benzo[e]pyrene [PMID 30157460]; bis(2-ethylhexyl) phthalate [PMID 31163220]; cadmium atom [PMID 24376830]; calcitriol [PMID 26485663]; carbamazepine [PMID 25979313]; choline [PMID 17616785]; cisplatin [PMID 27392435]; copper(II) sulfate [PMID 19549813]; cyclosporin A [PMID 20106945, 27989131]; cytarabine [PMID 21198554]; dorsomorphin [PMID 27188386]; folic acid [PMID 17868486]; hydrogen peroxide [PMID 20044591]; mercury dibromide [PMID 27188386]; methapyrilene [PMID 30157460].
SLC7A7 is affected by methyl methanesulfonate [PMID 23649840]; methylmercury chloride [PMID 23179753]; nickel atom [PMID 25583101]; p-chloromercuribenzoic acid [PMID 26272509]; paracetamol [PMID 21420995, 29067470, 33387578]; phenylmercury acetate [PMID 27188386]; pirinixic acid [PMID 19710929]; poly(ethylene glycol) [PMID 24888373]; silicon dioxide [PMID 25895662]; sodium arsenite [PMID 29301061, 34032870]; sodium dichromate [PMID 17685462]; sunitinib [PMID 31533062]; triclosan [PMID 30510588]; tungsten molecular entity [PMID 28666766]; valproic acid [PMID 15901671, 23179753, 28001369, 29154799]; zidovudine [PMID 20370541, 24292225].
SLC7A7 is in a complex with RORA.